Curated chemical-gene interactions, Comparative Toxicogenomics Database (part 3 of 5)
Organism: Mus musculus

- the compound inhibits the reaction [sodium arsenite results in increased phosphorylation of MAPK13 protein] (PMID 38141737)
- the compound inhibits the reaction [sodium arsenite results in increased phosphorylation of MAPK14 protein] (PMID 38141737)
- [the compound binds to 4-bis(2-chloroethyl)aminobenzaldehyde] inhibits the reaction [Lipopolysaccharides results in increased phosphorylation of MAPK3 protein] (PMID 33617879)
- the compound inhibits the reaction [Acrylamide results in increased phosphorylation of MAPK3 protein] (PMID 31081568)
- the compound inhibits the reaction [Benzo(a)pyrene results in increased phosphorylation of MAPK3 protein] (PMID 18321868)
- the compound inhibits the reaction [Cisplatin results in decreased phosphorylation of MAPK3 protein] (PMID 36178099)
- the compound inhibits the reaction [sodium arsenite results in increased phosphorylation of MAPK3 protein] (PMID 11035063, 34272803, 38141737)
- the compound inhibits the reaction [Tobacco Smoke Pollution results in increased phosphorylation of MAPK3 protein] (PMID 26191140)
- [piperlongumine co-treated with the compound] results in decreased activity of MAPK3 protein (PMID 19501152)
- the compound inhibits the reaction [Acrylamide results in increased phosphorylation of MAPK8 protein] (PMID 31081568)
- the compound inhibits the reaction [Benzo(a)pyrene results in increased phosphorylation of MAPK8 protein] (PMID 18321868)
- the compound inhibits the reaction [Bleomycin results in increased phosphorylation of MAPK8 protein] (PMID 35716765)
- the compound inhibits the reaction [Cisplatin results in increased phosphorylation of MAPK8 protein] (PMID 36178099)
- the compound inhibits the reaction [Lipopolysaccharides results in increased phosphorylation of MAPK8 protein] (PMID 16678799)
- the compound inhibits the reaction [sodium arsenite results in increased phosphorylation of MAPK8 protein] (PMID 34272803, 38141737)
- the compound inhibits the reaction [Benzo(a)pyrene results in increased phosphorylation of MAPK9 protein] (PMID 18321868)
- the compound inhibits the reaction [sodium arsenite results in increased phosphorylation of MAPK9 protein] (PMID 34272803)
- the compound inhibits the reaction [Cuprizone results in decreased expression of MBP protein] (PMID 39586379)
- [the compound co-treated with Gemcitabine] results in decreased expression of MKI67 protein (PMID 17440100)
- the compound inhibits the reaction [Trinitrobenzenesulfonic Acid results in increased expression of MMP14 mRNA] (PMID 18200517)
- the compound inhibits the reaction [Bleomycin results in increased expression of and results in increased secretion of MMP2 protein] (PMID 35716765)
- the compound inhibits the reaction [Bleomycin results in increased expression of MMP2 mRNA] (PMID 35716765)
- the compound inhibits the reaction [Trinitrobenzenesulfonic Acid results in increased expression of MMP2 mRNA] (PMID 18200517)
- [the compound co-treated with Gemcitabine] results in decreased expression of MMP9 protein (PMID 17440100)
- the compound inhibits the reaction [Bleomycin results in increased expression of and results in increased secretion of MMP9 protein] (PMID 35716765)
- the compound inhibits the reaction [Bleomycin results in increased expression of MMP9 mRNA] (PMID 35716765)
- the compound inhibits the reaction [[Ovalbumin co-treated with lipopolysaccharide, Escherichia coli O111 B4] results in increased activity of MMP9 protein] (PMID 34998855)
- [Dexamethasone co-treated with the compound] inhibits the reaction [[Ovalbumin co-treated with lipopolysaccharide, Escherichia coli O111 B4] results in increased expression of and results in increased activity of MMP9 protein] (PMID 34998855)
- chromium mesoporphyrin inhibits the reaction [the compound inhibits the reaction [Lipopolysaccharides results in increased activity of MPO protein]] (PMID 17973899)
- the compound inhibits the reaction [Cisplatin results in increased expression of MPO protein] (PMID 36178099)
- the compound inhibits the reaction [Lipopolysaccharides results in increased activity of MPO protein] (PMID 17973899)
- the compound inhibits the reaction [[Ovalbumin co-treated with lipopolysaccharide, Escherichia coli O111 B4] results in increased activity of MPO protein] (PMID 34998855)
- the compound inhibits the reaction [Paraquat results in increased expression of MPO protein] (PMID 25461551)
- the compound inhibits the reaction [sodium arsenite results in increased expression of MPO protein] (PMID 34272803, 38141737)
- [Dexamethasone co-treated with the compound] inhibits the reaction [[Ovalbumin co-treated with lipopolysaccharide, Escherichia coli O111 B4] results in increased activity of MPO protein] (PMID 34998855)
- the compound inhibits the reaction [Trinitrobenzenesulfonic Acid results in decreased expression of MRPL47 mRNA] (PMID 18200517)
- the compound inhibits the reaction [Trinitrobenzenesulfonic Acid results in increased expression of MSN mRNA] (PMID 18200517)
- the compound inhibits the reaction [sodium arsenite results in increased phosphorylation of MTOR protein] (PMID 38141737)
- the compound inhibits the reaction [Thioacetamide results in increased phosphorylation of MTOR protein] (PMID 27363783)
- [the compound co-treated with Gemcitabine] results in decreased expression of MYC protein (PMID 17440100)
- the compound inhibits the reaction [Cisplatin results in decreased phosphorylation of MYC protein] (PMID 36178099)
- the compound inhibits the reaction [Cisplatin results in increased expression of MYD88 protein] (PMID 36178099)
- the compound inhibits the reaction [deoxynivalenol results in increased expression of MYL9 protein modified form] (PMID 35817260)
- the compound inhibits the reaction [deoxynivalenol results in increased expression of MYLK mRNA] (PMID 35817260)
- the compound inhibits the reaction [deoxynivalenol results in increased expression of MYLK protein] (PMID 35817260)
- 2-Methoxyestradiol inhibits the reaction [the compound results in increased expression of NANOG mRNA] (PMID 25822711)
- [the compound co-treated with Acetaminophen] results in increased expression of NFE2L2 mRNA (PMID 35243748)
- [the compound co-treated with Acetaminophen] results in increased expression of NFE2L2 protein (PMID 35243748)
- [the compound co-treated with Benzo(a)pyrene] affects the localization of NFE2L2 protein (PMID 18321868)
- the compound inhibits the reaction [1-Methyl-4-phenylpyridinium results in decreased expression of NFE2L2 protein] (PMID 31187328)
- the compound inhibits the reaction [Aflatoxin B1 results in decreased expression of NFE2L2 mRNA] (PMID 35063475)
- the compound inhibits the reaction [Aflatoxin B1 results in decreased expression of NFE2L2 protein] (PMID 35063475)
- the compound inhibits the reaction [Cadmium Chloride results in decreased expression of NFE2L2 mRNA] (PMID 31650475)
- the compound promotes the reaction [Lipopolysaccharides results in increased expression of NFE2L2 protein] (PMID 37741124)
- the compound promotes the reaction [sodium arsenite results in increased expression of NFE2L2 mRNA] (PMID 34272803)
- the compound promotes the reaction [sodium arsenite results in increased expression of NFE2L2 protein] (PMID 34272803, 38141737)
- the compound results in increased expression of and results in increased localization of NFE2L2 protein (PMID 38141737)
- NFE2L2 gene mutant form inhibits the reaction [the compound inhibits the reaction [lipopolysaccharide, Escherichia coli O111 B4 results in increased expression of NOS2 mRNA]] (PMID 25387343)
- NFE2L2 gene mutant form inhibits the reaction [the compound inhibits the reaction [lipopolysaccharide, Escherichia coli O111 B4 results in increased expression of PTGS2 mRNA]] (PMID 25387343)
- NFE2L2 gene mutant form inhibits the reaction [the compound results in decreased expression of TNF mRNA] (PMID 29571711)
- NFE2L2 gene mutant form inhibits the reaction [the compound results in increased expression of NQO1 mRNA] (PMID 29571711)
- NFE2L2 gene mutant form inhibits the reaction [the compound results in increased expression of NQO1 protein] (PMID 29571711)
- NFE2L2 gene mutant form results in decreased susceptibility to the compound (PMID 29571711)
- the compound inhibits the reaction [Lipopolysaccharides affects the localization of NFKB1 protein] (PMID 21811692)
- the compound inhibits the reaction [Lipopolysaccharides results in increased phosphorylation of NFKB1 protein] (PMID 38056805)
- the compound inhibits the reaction [NFKB1 protein binds to RELA protein] (PMID 18752423)
- the compound inhibits the reaction [sodium arsenite results in increased expression of NFKB1 mRNA] (PMID 34272803)
- the compound inhibits the reaction [Fluorouracil results in decreased expression of NFKBIA protein] (PMID 27194111)
- the compound inhibits the reaction [Lipopolysaccharides results in decreased expression of NFKBIA protein] (PMID 38056805)
- the compound inhibits the reaction [sodium arsenite results in increased phosphorylation of NFKBIA protein] (PMID 34272803)
- the compound inhibits the reaction [Aflatoxin B1 results in increased expression of NLRP3 mRNA] (PMID 35063475)
- the compound inhibits the reaction [Aflatoxin B1 results in increased expression of NLRP3 protein] (PMID 35063475)
- the compound inhibits the reaction [Atrazine results in increased expression of NLRP3 mRNA] (PMID 38301994)
- the compound inhibits the reaction [Atrazine results in increased expression of NLRP3 protein] (PMID 38301994)
- the compound inhibits the reaction [[Ovalbumin co-treated with lipopolysaccharide, Escherichia coli O111 B4] results in increased expression of NLRP3 mRNA] (PMID 34998855)
- [Dexamethasone co-treated with the compound] inhibits the reaction [[Ovalbumin co-treated with lipopolysaccharide, Escherichia coli O111 B4] results in increased expression of NLRP3 mRNA] (PMID 34998855)
- [Dexamethasone co-treated with the compound] inhibits the reaction [[Ovalbumin co-treated with lipopolysaccharide, Escherichia coli O111 B4] results in increased expression of NLRP3 protein] (PMID 34998855)
- the compound inhibits the reaction [Trinitrobenzenesulfonic Acid results in decreased expression of NMT2 mRNA] (PMID 18200517)
- the compound inhibits the reaction [Cadmium Chloride results in decreased expression of NOS1 protein] (PMID 24662163)
- the compound inhibits the reaction [1,2-Dimethylhydrazine results in increased expression of NOS2 mRNA] (PMID 22982865)
- the compound inhibits the reaction [Chloranil results in increased expression of NOS2 protein] (PMID 25123790)
- the compound inhibits the reaction [lipopolysaccharide, Escherichia coli O111 B4 results in increased expression of NOS2 mRNA] (PMID 25387343)
- the compound inhibits the reaction [Lipopolysaccharides results in increased activity of NOS2 protein] (PMID 12628514)
- the compound inhibits the reaction [Lipopolysaccharides results in increased expression of NOS2 mRNA] (PMID 19148301, 19188055, 20712904)
- the compound inhibits the reaction [Lipopolysaccharides results in increased expression of NOS2 protein] (PMID 18481332, 19188055)
- the compound inhibits the reaction [lipoteichoic acid results in increased expression of NOS2 protein] (PMID 23500011)
- the compound inhibits the reaction [bisphenol A results in increased expression of NPC1L1 protein] (PMID 37701206)
- the compound affects the expression of and results in increased activity of NQO1 protein (PMID 26623679)
- [the compound co-treated with Chloranil] results in increased expression of NQO1 protein (PMID 25123790)
- the compound inhibits the reaction [Aflatoxin B1 results in decreased expression of NQO1 mRNA] (PMID 35063475)
- the compound promotes the reaction [sodium arsenite results in increased expression of NQO1 protein] (PMID 34272803)
- the compound inhibits the reaction [bisphenol A results in increased expression of NR1H3 mRNA] (PMID 37701206)
- the compound inhibits the reaction [bisphenol A results in increased expression of NR1H3 protein] (PMID 37701206)
- the compound inhibits the reaction [deoxynivalenol results in decreased expression of OCLN mRNA] (PMID 35817260)
- the compound inhibits the reaction [deoxynivalenol results in decreased expression of OCLN protein] (PMID 35817260)
- the compound inhibits the reaction [Tetradecanoylphorbol Acetate results in increased activity of ODC1 protein] (PMID 12628514)
- the compound inhibits the reaction [Trinitrobenzenesulfonic Acid results in increased expression of OSMR mRNA] (PMID 18200517)
- the compound inhibits the reaction [Cisplatin results in increased expression of PARP1 protein] (PMID 36178099)
- the compound inhibits the reaction [sodium arsenite results in increased cleavage of PARP1 protein] (PMID 11035063)
- [Doxorubicin co-treated with the compound] results in increased cleavage of PARP1 protein (PMID 18006147)
- the compound inhibits the reaction [Trinitrobenzenesulfonic Acid results in increased expression of PDPN mRNA] (PMID 18200517)
- Gemcitabine promotes the reaction [the compound results in decreased expression of PECAM1 protein] (PMID 17440100)
- the compound inhibits the reaction [Trinitrobenzenesulfonic Acid results in increased expression of PGS1 mRNA] (PMID 18200517)
- the compound inhibits the reaction [Trinitrobenzenesulfonic Acid results in decreased expression of PHOX2 mRNA] (PMID 18200517)
- the compound inhibits the reaction [Trinitrobenzenesulfonic Acid results in increased expression of PLA2G2A mRNA] (PMID 18200517)
- the compound inhibits the reaction [Bleomycin results in decreased expression of PLAU mRNA] (PMID 35716765)
- the compound inhibits the reaction [Bleomycin results in decreased expression of PLAU protein] (PMID 35716765)
- the compound inhibits the reaction [Bleomycin results in decreased expression of PLAUR mRNA] (PMID 35716765)
- the compound inhibits the reaction [Bleomycin results in decreased expression of PLAUR protein] (PMID 35716765)
- the compound inhibits the reaction [Trinitrobenzenesulfonic Acid results in increased expression of PLOD2 mRNA] (PMID 18200517)
- 2-Methoxyestradiol inhibits the reaction [the compound results in increased expression of POU5F1 mRNA] (PMID 25822711)
- the compound inhibits the reaction [Dietary Fats results in increased expression of PPARG mRNA] (PMID 19297423)
- the compound results in decreased expression of and results in decreased activity of PPARG protein (PMID 23603106)
- the compound inhibits the reaction [Benzo(a)pyrene results in increased expression of PTGES2 protein] (PMID 18321868)
- the compound analog inhibits the reaction [Lipopolysaccharides results in increased expression of PTGS2 mRNA] (PMID 16934760)
- [the compound co-treated with Gemcitabine] results in decreased expression of PTGS2 protein (PMID 17440100)
- the compound inhibits the reaction [Aflatoxin B1 results in increased expression of PTGS2 mRNA] (PMID 35063475)
- the compound inhibits the reaction [Chloranil results in increased expression of PTGS2 protein] (PMID 25123790)
- the compound inhibits the reaction [lipopolysaccharide, Escherichia coli O111 B4 results in increased expression of PTGS2 mRNA] (PMID 25387343)
- the compound inhibits the reaction [Lipopolysaccharides results in increased expression of PTGS2 mRNA] (PMID 16309195, 16934760, 17436566)
- the compound inhibits the reaction [Lipopolysaccharides results in increased expression of PTGS2 protein] (PMID 16678799, 38056805)
- the compound inhibits the reaction [lipoteichoic acid results in increased expression of PTGS2 protein] (PMID 23500011)
- the compound inhibits the reaction [TNF protein results in increased expression of PTGS2 mRNA] (PMID 18549505)
- the compound inhibits the reaction [Trinitrobenzenesulfonic Acid results in increased expression of PTGS2 mRNA] (PMID 18200517)
- the compound inhibits the reaction [Trinitrobenzenesulfonic Acid results in increased expression of PTPRO mRNA] (PMID 18200517)
- the compound inhibits the reaction [Trinitrobenzenesulfonic Acid results in increased expression of PTX3 mRNA] (PMID 18200517)
- the compound inhibits the reaction [Aflatoxin B1 results in increased expression of PYCARD mRNA] (PMID 35063475)
- the compound inhibits the reaction [Atrazine results in increased expression of PYCARD mRNA] (PMID 38301994)
- the compound inhibits the reaction [Atrazine results in increased expression of PYCARD protein] (PMID 38301994)
- piperlongumine inhibits the reaction [the compound results in increased activity of RAF1 protein] (PMID 19501152)
- the compound inhibits the reaction [Trinitrobenzenesulfonic Acid results in increased expression of RBP1 mRNA] (PMID 18200517)
- the compound inhibits the reaction [Trinitrobenzenesulfonic Acid results in increased expression of REG3A mRNA] (PMID 18200517)
- the compound inhibits the reaction [Trinitrobenzenesulfonic Acid results in increased expression of REG3D mRNA] (PMID 18200517)
- the compound inhibits the reaction [Trinitrobenzenesulfonic Acid results in increased expression of REG3G mRNA] (PMID 18200517)
- the compound analog inhibits the reaction [Lipopolysaccharides affects the localization of RELA protein] (PMID 36156276)
- [the compound co-treated with Gemcitabine] results in decreased expression of RELA protein (PMID 17440100)
- the compound inhibits the reaction [Chloranil affects the localization of RELA protein modified form] (PMID 25123790)
- the compound inhibits the reaction [Chloranil results in increased expression of RELA protein] (PMID 25123790)
- the compound inhibits the reaction [Cisplatin results in increased phosphorylation of RELA protein] (PMID 36178099)
- the compound inhibits the reaction [Dibutyl Phthalate results in increased phosphorylation of RELA protein] (PMID 31712109)
- the compound inhibits the reaction [[Ovalbumin co-treated with lipopolysaccharide, Escherichia coli O111 B4] results in increased expression of RELA protein] (PMID 34998855)
- the compound inhibits the reaction [sodium arsenite results in increased expression of RELA protein] (PMID 34272803)
- the compound inhibits the reaction [TNF protein results in increased phosphorylation of RELA protein] (PMID 21782934)
- the compound inhibits the reaction [Trinitrobenzenesulfonic Acid results in increased expression of RETNLB mRNA] (PMID 18200517)
- the compound inhibits the reaction [[sodium arsenite results in increased abundance of Arsenic] which results in decreased expression of RORC mRNA] (PMID 39750044)
- the compound inhibits the reaction [Thioacetamide results in increased phosphorylation of RPS6KB1 protein] (PMID 27363783)
- the compound inhibits the reaction [Trinitrobenzenesulfonic Acid results in decreased expression of RREB1 mRNA] (PMID 18200517)
- the compound inhibits the reaction [Trinitrobenzenesulfonic Acid results in increased expression of S100A8 mRNA] (PMID 18200517)
- the compound inhibits the reaction [Trinitrobenzenesulfonic Acid results in increased expression of S100A9 mRNA] (PMID 18200517)
- the compound inhibits the reaction [Trinitrobenzenesulfonic Acid results in increased expression of SERPINA3 mRNA] (PMID 18200517)
- the compound inhibits the reaction [Bleomycin results in increased expression of SERPINE1 mRNA] (PMID 35716765)
- the compound inhibits the reaction [Bleomycin results in increased expression of SERPINE1 protein] (PMID 35716765)
- the compound inhibits the reaction [Trinitrobenzenesulfonic Acid results in increased expression of SERPINE2 mRNA] (PMID 18200517)
- the compound inhibits the reaction [Trinitrobenzenesulfonic Acid results in decreased expression of SLC20A1 mRNA] (PMID 18200517)
- the compound inhibits the reaction [Trinitrobenzenesulfonic Acid results in decreased expression of SLC30A10 mRNA] (PMID 18200517)
- the compound inhibits the reaction [Firemaster BP-6 results in decreased expression of SLC7A11 protein] (PMID 39934342)
- the compound inhibits the reaction [Trinitrobenzenesulfonic Acid results in increased expression of SLPI mRNA] (PMID 18200517)
- the compound inhibits the reaction [Trinitrobenzenesulfonic Acid results in decreased expression of SMPX mRNA] (PMID 18200517)
- [the compound co-treated with Niacin co-treated with ZM 241385] inhibits the reaction [Rotenone results in increased expression of SNCA protein] (PMID 31820278)
- the compound inhibits the reaction [1-Methyl-4-phenylpyridinium results in increased expression of SNCA protein] (PMID 31187328)
- the compound inhibits the reaction [Rotenone results in increased expression of SNCA protein] (PMID 31820278)
- the compound inhibits the reaction [Aflatoxin B1 results in decreased expression of SOD1 mRNA] (PMID 35063475)
- the compound inhibits the reaction [Atrazine results in decreased activity of SOD1 protein] (PMID 38301994)
- the compound inhibits the reaction [deoxynivalenol results in decreased expression of SOD1 mRNA] (PMID 35817260)
- the compound inhibits the reaction [sodium arsenite results in decreased expression of SOD1 mRNA] (PMID 30934151)
- 2-Methoxyestradiol inhibits the reaction [the compound results in increased expression of SOD2 mRNA] (PMID 25822711)
- the compound inhibits the reaction [Trinitrobenzenesulfonic Acid results in increased expression of SPARC mRNA] (PMID 18200517)
- the compound inhibits the reaction [sodium arsenite results in increased expression of SQSTM1 protein] (PMID 38141737)
- [the compound binds to 4-bis(2-chloroethyl)aminobenzaldehyde] inhibits the reaction [Lipopolysaccharides results in increased phosphorylation of SRC protein] (PMID 33617879)
- the compound inhibits the reaction [bisphenol A results in increased expression of SREBF1 mRNA] (PMID 37701206)
- the compound inhibits the reaction [bisphenol A results in increased expression of SREBF1 protein] (PMID 37701206)
- the compound inhibits the reaction [bisphenol A results in increased expression of SREBF2 protein] (PMID 37701206)
- the compound inhibits the reaction [Trinitrobenzenesulfonic Acid results in increased expression of SRM mRNA] (PMID 18200517)
- the compound inhibits the reaction [Lipopolysaccharides results in increased phosphorylation of STAT1 protein] (PMID 21811692)
- [the compound binds to 4-bis(2-chloroethyl)aminobenzaldehyde] inhibits the reaction [Lipopolysaccharides results in increased phosphorylation of and affects the localization of STAT3 protein] (PMID 33617879)
- the compound inhibits the reaction [[sodium arsenite results in increased abundance of Arsenic] which results in increased phosphorylation of STAT3 protein] (PMID 39750044)
- [Docosahexaenoic Acids co-treated with the compound] results in increased expression of STX3 mRNA (PMID 22911773)
- the compound inhibits the reaction [Trinitrobenzenesulfonic Acid results in increased expression of SULF2 mRNA] (PMID 18200517)
- the compound inhibits the reaction [[Cadmium Chloride results in increased abundance of Cadmium] which results in decreased expression of SYN2 protein] (PMID 32735850)
- the compound inhibits the reaction [sodium arsenite results in decreased expression of TFEB protein] (PMID 38141737)
- [1,2-Dimethylhydrazine co-treated with the compound] results in increased expression of TGFB1 mRNA (PMID 22982865)
- the compound affects the reaction [sodium arsenite results in increased expression of TGFB1 mRNA] (PMID 34272803)
- the compound analog inhibits the reaction [Streptozocin results in increased expression of TGFB1 mRNA] (PMID 28700904)
- the compound inhibits the reaction [Cuprizone results in decreased expression of TGFB1] (PMID 39586379)
- the compound inhibits the reaction [Streptozocin results in increased expression of TGFB1 mRNA] (PMID 28700904)
- the compound inhibits the reaction [Trinitrobenzenesulfonic Acid results in increased expression of TGM2 mRNA] (PMID 18200517)
- the compound inhibits the reaction [1-Methyl-4-phenylpyridinium results in decreased expression of TH protein] (PMID 31187328)
- the compound inhibits the reaction [Trinitrobenzenesulfonic Acid results in increased expression of THBS1 mRNA] (PMID 18200517)
- the compound inhibits the reaction [Trinitrobenzenesulfonic Acid results in increased expression of THY1 mRNA] (PMID 18200517)
- the compound inhibits the reaction [Thioacetamide results in increased expression of TIMP1 protein] (PMID 27363783)
- the compound inhibits the reaction [Trinitrobenzenesulfonic Acid results in increased expression of TIMP1 mRNA] (PMID 18200517)
- the compound inhibits the reaction [deoxynivalenol results in decreased expression of and affects the localization of TJP1 protein] (PMID 35817260)
- the compound inhibits the reaction [deoxynivalenol results in decreased expression of TJP1 mRNA] (PMID 35817260)
- the compound inhibits the reaction [[sodium arsenite results in increased abundance of Arsenic] which results in decreased expression of TJP1 protein] (PMID 39750044)
- the compound inhibits the reaction [Tobacco Smoke Pollution results in decreased expression of TJP1 mRNA] (PMID 26191140)
- the compound inhibits the reaction [Tobacco Smoke Pollution results in decreased expression of TJP1 protein] (PMID 26191140)
- the compound inhibits the reaction [Lipopolysaccharides promotes the reaction [TLR4 protein binds to TLR4 protein]] (PMID 16678799)
- the compound inhibits the reaction [[Ovalbumin co-treated with lipopolysaccharide, Escherichia coli O111 B4] results in increased expression of TLR4 mRNA] (PMID 34998855)
- the compound inhibits the reaction [[Ovalbumin co-treated with lipopolysaccharide, Escherichia coli O111 B4] results in increased expression of TLR4 protein] (PMID 34998855)
- [Dexamethasone co-treated with the compound] inhibits the reaction [[Ovalbumin co-treated with lipopolysaccharide, Escherichia coli O111 B4] results in increased expression of TLR4 mRNA] (PMID 34998855)
- [Dexamethasone co-treated with the compound] inhibits the reaction [[Ovalbumin co-treated with lipopolysaccharide, Escherichia coli O111 B4] results in increased expression of TLR4 protein] (PMID 34998855)
- the compound inhibits the reaction [Trinitrobenzenesulfonic Acid results in decreased expression of TMT1A mRNA] (PMID 18200517)
- the compound inhibits the reaction [Trinitrobenzenesulfonic Acid results in increased expression of TNC mRNA] (PMID 18200517)
- the compound analog inhibits the reaction [Lipopolysaccharides results in increased expression of TNF protein] (PMID 36156276)
- the compound analog inhibits the reaction [Streptozocin results in increased expression of TNF mRNA] (PMID 28700904)

Compound: Curcumin (MeSH D003474)
